MNXR176481: RXN-12670.c

Reaction: 3-oxooctanoyl-CoA (MNXM1093448) + NADH (MNXM10) + H(+) (MNXM1) = (2E)-octenoyl-CoA (MNXM1106007) + NAD(+) (MNXM8) + H2O (WATER)
Mass and charge balanced.
Compounds:
- 3-oxooctanoyl-CoA (MNXM1093448; chebi:62619), C29H44N7O18P3S, charge -4, SMILES CCCCCC(=O)CC(=O)SCCNC(=O)CCNC(=O)[C@H](O)C(C)(C)COP(=O)([O-])OP(=O)([O-])OC[C@H]1O[C@@H](N2C=NC3=C2N=CN=C3N)[C@H](O)[C@@H]1OP(=O)([O-])[O-]
- NADH (MNXM10; chebi:57945), C21H27N7O14P2, charge -2, SMILES NC(=O)C1=CN([C@@H]2O[C@H](COP(=O)([O-])OP(=O)([O-])OC[C@H]3O[C@@H](N4C=NC5=C4N=CN=C5N)[C@H](O)[C@@H]3O)[C@@H](O)[C@H]2O)C=CC1
- H(+) (MNXM1; mnx:PROTON), H, charge 1, SMILES [H+]
- (2E)-octenoyl-CoA (MNXM1106007; chebi:62242), C29H44N7O17P3S, charge -4, SMILES CCCCC/C=C/C(=O)SCCNC(=O)CCNC(=O)[C@H](O)C(C)(C)COP(=O)([O-])OP(=O)([O-])OC[C@H]1O[C@@H](N2C=NC3=C2N=CN=C3N)[C@H](O)[C@@H]1OP(=O)([O-])[O-]
- NAD(+) (MNXM8; chebi:57540), C21H26N7O14P2, charge -1, SMILES NC(=O)C1=CC=C[N+]([C@@H]2O[C@H](COP(=O)([O-])OP(=O)([O-])OC[C@H]3O[C@@H](N4C=NC5=C4N=CN=C5N)[C@H](O)[C@@H]3O)[C@@H](O)[C@H]2O)=C1
- H2O (WATER; mnx:WATER), H2O, charge 0, SMILES [H]O[H]

The same reaction in each source database:
- ModelSEED rxn23095 (RXN-12670.c): H2O + NAD + (2E)-Octenoyl-CoA = NADH + H+ + 3-Oxooctanoyl-CoA
